Increased Angiotensin II
Key event 1752, AOP-Wiki

Level of organisation: Cellular
Upstream events: Induced dysregulation of ACE2; Downregulation, ACE2; Hyperactivation of ACE/Ang-II/AT1R axis
Downstream events: Binding of agonist, Angiotensin II receptor type 1 receptor (AT1R); Imbalanced salty and sweet taste responses; Increased Ang II type 1 receptor (AT1R)

Part of:
- Binding to ACE2 leading to lung fibrosis (AOP 319, as key event)
- Binding of viral S-glycoprotein to ACE2 receptor leading to dysgeusia (AOP 381, as key event)
- Hyperactivation of ACE/Ang-II/AT1R axis leading to chronic kidney disease (AOP 384, as key event)
- Viral spike protein interaction with ACE2 leads to microvascular dysfunction, via ACE2 dysregulation (AOP 385, as key event)